3-mercaptopyruvate sulfurtransferase
Rhea reaction RHEA:21740

Enzyme classification: EC 2.8.1.2, 3-mercaptopyruvate sulfurtransferase
Equation: 2-oxo-3-sulfanylpropanoate + [thioredoxin]-dithiol = [thioredoxin]-disulfide + hydrogen sulfide + pyruvate + H(+)
Left side:
- 2-oxo-3-sulfanylpropanoate [3-mercaptopyruvate]: CHEBI:57678; formula C3H3O3S, charge -1; SMILES O=C([O-])C(=O)CS
- [thioredoxin]-dithiol: GENERIC:10698; reactive part L-cysteine residue (CHEBI:29950, position n); reactive part L-cysteine residue (CHEBI:29950, position n+3)
Right side:
- [thioredoxin]-disulfide: GENERIC:10700; reactive part L-cystine residue (CHEBI:50058, position n/n+3)
- hydrogen sulfide [hydrosulfide]: CHEBI:29919; formula HS, charge -1; SMILES [SH-]
- pyruvate: CHEBI:15361; formula C3H3O3, charge -1; SMILES CC(=O)C(=O)[O-]
- H(+) [hydron]: CHEBI:15378; formula H, charge 1; SMILES [H+]
Reaction SMILES (left to right): O=C([O-])C(=O)CS.*N[C@@H](CS)C(*)=O.*N[C@@H](CS)C(*)=O>>*N[C@@H](CSSC[C@H](N*)C(*)=O)C(*)=O.[H][S-].CC(=O)C(=O)[O-].[H+]
Status: approved, chemically balanced.
Gene Ontology function: GO:0016784 3-mercaptopyruvate sulfurtransferase activity
Cross-references: EcoCyc MERCAPYSTRANS-RXN; MetaCyc MERCAPYSTRANS-RXN; KEGG R03105
Comment: Multi-step reaction: RHEA:56296 and RHEA:56300

Enzymes curated in Swiss-Prot (10 proteins, 9 organisms):
- Arabidopsis thaliana (Mouse-ear cress): STR1, Thiosulfate/3-mercaptopyruvate sulfurtransferase 1, mitochondrial (O64530; experimental; PMID:10601861, PMID:10951223, PMID:12437129, PMID:12482606); STR2, Thiosulfate/3-mercaptopyruvate sulfurtransferase 2 (Q24JL3; experimental; PMID:10951223)
- Mus musculus (Mouse): Mpst, 3-mercaptopyruvate sulfurtransferase (Q99J99; experimental; PMID:18855522, PMID:28079151)
- Rattus norvegicus (Rat): Mpst, 3-mercaptopyruvate sulfurtransferase (P97532; experimental; PMID:8910318, PMID:9749958)
- Escherichia coli (strain K12): sseA, 3-mercaptopyruvate sulfurtransferase (P31142; physiological direction left-to-right; curator inference; PMID:11445076)
- Escherichia coli O157:H7: sseA, 3-mercaptopyruvate sulfurtransferase (P58388; physiological direction left-to-right; by similarity)
- Homo sapiens (Human): MPST, 3-mercaptopyruvate sulfurtransferase (P25325; by similarity)
- Pseudomonas aeruginosa (strain ATCC 15692 / DSM 22644 / CIP 104116 / JCM 14847 / LMG 12228 / 1C / PRS 101 / PAO1): sseA, Probable 3-mercaptopyruvate sulfurtransferase (Q9I452; by similarity)
- Saccharomyces cerevisiae (strain ATCC 204508 / S288c) (Baker's yeast): TUM1, Sulfurtransferase TUM1 (Q08686; by similarity)
- Schizosaccharomyces pombe (strain 972 / ATCC 24843) (Fission yeast): tum1, Probable 3-mercaptopyruvate sulfurtransferase (Q9USJ1)

Literature: PMID:6026243, PMID:16107337, PMID:13436433, PMID:21732914, PMID:13673028, PMID:4550801, PMID:18855522, PMID:13367011
